CD14: innate immunity interactions
Curated in InnateDB. Organism: Homo sapiens.

- CD14 physically associates with CD36 (physical association; CD14 DNA). fluorescent resonance energy transfer, monocyte, PMID 11745332
- CD14 physically associates with CD47 (physical association; CD14 DNA). fluorescent resonance energy transfer, monocyte, PMID 11745332
- CD14 physically associates with CD55 (physical association; CD14 DNA). fluorescent resonance energy transfer, monocyte, PMID 11745332
- CD14 physically associates with CD81 (physical association; CD14 DNA). fluorescent resonance energy transfer, monocyte, PMID 11745332
- CD14 physically associates with FCGR1A (CD64) (physical association; CD14 DNA). fluorescent resonance energy transfer, monocyte, PMID 11745332
- CD14 physically associates with FCGR2A (CD32) (physical association; CD14 DNA). fluorescent resonance energy transfer, monocyte, PMID 11745332
- CD14 physically associates with FCGR3A (CD16A) (physical association; CD14 DNA). fluorescent resonance energy transfer, monocyte, PMID 11745332
- CD14 physically associates with TLR4 (physical association; CD14 DNA). fluorescent resonance energy transfer, monocyte, PMID 11745332
- CD33 physically associates with CD14 (physical association; CD14 DNA). anti bait coimmunoprecipitation, dendritic cell, peripheral blood mononuclear cell, PMID 25059667
- LTF physically associates with CD14 (physical association; CD14 DNA). affinity chromatography technology, PMID 11083760
- TLR2 physically associates with CD14 (physical association; CD14 DNA). anti tag coimmunoprecipitation, epithelial cell, embryonic kidney cell line, PMID 10395652
- VDR physically associates with CD14 gene (physical association; CD14 DNA). chromatin immunoprecipitation assay, monocyte, peripheral blood, PMID 24185200